MNXR170383: reaction in the MetaNetX namespace

Reaction: diphosphate (MNXM11) + AMP (MNXM728294) + OPC8-CoA (MNXM745504) = ATP (MNXM3) + CoA (MNXM727276) + (1S,2S)-OPC-8 (MNXM732651)
Mass and charge balanced.
Compounds:
- diphosphate (MNXM11; chebi:33019), HO7P2, charge -3, SMILES [H]OP(=O)([O-])OP(=O)([O-])[O-]
- AMP (MNXM728294; chebi:456215), C10H12N5O7P, charge -2, SMILES NC1=NC=NC2=C1N=CN2[C@@H]1O[C@H](COP(=O)([O-])[O-])[C@@H](O)[C@H]1O
- OPC8-CoA (MNXM745504; chebi:138396), C39H60N7O18P3S, charge -4, SMILES CC/C=C\C[C@@H]1C(=O)CC[C@@H]1CCCCCCCC(=O)SCCNC(=O)CCNC(=O)[C@H](O)C(C)(C)COP(=O)([O-])OP(=O)([O-])OC[C@H]1O[C@@H](N2C=NC3=C(N)N=CN=C32)C(O)[C@H]1OP(=O)([O-])[O-]
- ATP (MNXM3; chebi:30616), C10H12N5O13P3, charge -4, SMILES NC1=NC=NC2=C1N=CN2[C@@H]1O[C@H](COP(=O)([O-])OP(=O)([O-])OP(=O)([O-])[O-])[C@@H](O)[C@H]1O
- CoA (MNXM727276; chebi:57287), C21H32N7O16P3S, charge -4, SMILES CC(C)(COP(=O)([O-])OP(=O)([O-])OC[C@H]1O[C@@H](N2C=NC3=C2N=CN=C3N)[C@H](O)[C@@H]1OP(=O)([O-])[O-])[C@@H](O)C(=O)NCCC(=O)NCCS
- (1S,2S)-OPC-8 (MNXM732651; chebi:191855), C18H29O3, charge -1, SMILES CC/C=C\C[C@@H]1C(=O)CC[C@@H]1CCCCCCCC(=O)[O-]

The same reaction in each source database:
- Rhea 54888: (1S,2S)-OPC-8 + ATP + CoA = OPC8-CoA + AMP + diphosphate
